Text mining of the figure suggests these Homo sapiens genes: CAD, IVD, MCC

Caption: Each green ellipse represents a pathway, each pink box represents a substance, and the orange circle represents the TCA cycle. Blue proteins indicate down-regulated. IVD, isovaleryl-CoA dehydrogenase; MCC, methylcrotonyl-CoA carboxylase subunit alpha; 3-KAT, 3-Ketoacyl-CoA thiolase; ACAD, Acyl-CoA dehydrogenase.
Paper: Cinnamaldehyde inhibits the growth of Phytophthora capsici through disturbing metabolic homoeostasis. Yinan Wang, et al. PeerJ. 2021;9:e11339. PMC8092109, F9
Pathway figure: Cinnamaldehyde inhibits the growth of Phytophthora capsici through disturbing metabolic homoeostasis
